PLAA: innate immunity interactions
Curated in InnateDB. Organism: Homo sapiens.

- RNF2 (RING1B) physically associates with PLAA (physical association). anti bait coimmunoprecipitation, epithelial cell, prostate gland, PMID 24457600